Pathway: fatty acid biosynthesis
Organism: Bacillus anthracis (strain CDC 684 / NRRL 3495)

Class: Lipid metabolism

Member: Acyl carrier protein, gene acpP (BAMEG_0643), UniProt C3L777
  Location: Cytoplasm
  Function: Carrier of the growing fatty acid chain in fatty acid biosynthesis.
  Evidence for the pathway: by sequence model
